Peptidyl-diphthamide biosynthesis in Vanderwaltozyma polyspora (strain ATCC 22028 / DSM 70294 / BCRC 21397 / CBS 2163 / NBRC 10782 / NRRL Y-8283 / UCD 57-17) (Kluyveromyces polysporus)

Class: Protein modification

Member: NADH-cytochrome b5 reductase 1, gene CBR1, UniProt A7TNL7, EC 1.6.2.2
  2 Fe(III)-[cytochrome b5] + NADH = 2 Fe(II)-[cytochrome b5] + NAD(+) + H(+) [RHEA:46680]
  2 Fe(3+)-[Dph3] + NADH => 2 Fe(2+)-[Dph3] + NAD(+) + H(+) [RHEA:71231]
  Cofactors: FAD
  Location: Mitochondrion outer membrane; Single-pass membrane protein
  Evidence for the pathway: by similarity
